Target: RHBG
Organism: Homo sapiens
Identifier: Q9H310
Protein name: Ammonium transporter Rh type B

Regulation collected from pathway and interaction resources:
Phosphorylation at Tyr429 by SYK [PhosphoSite]; SRC [PhosphoSite]

Intercellular roles and location: intracellular, plasma membrane, receptor, transmembrane